MNXR198027: Prenyl transferase

Reaction: 4 diphosphate + 3 H(+) + all-trans-heptaprenyl diphosphate = farnesyl diphosphate + 4 isopentenyl diphosphate
Mass and charge balanced.
EC numbers: 2.5.1.30 (heptaprenyl diphosphate synthase)

The same reaction in each source database:
- BiGG PREN (Prenyl transferase): 4 Diphosphate + All-trans-Heptaprenyl diphosphate = Farnesyl diphosphate + 4 Isopentenyl diphosphate
- SABIO-RK 13830: 4 Isopentenyl diphosphate + trans,trans-Farnesyl diphosphate = 4 Diphosphate + All-trans-Heptaprenyl diphosphate
